Pathway figure: Potential mechanisms by which exercise-mediated release of irisin exerts antidepressant effects
Paper: The role of exercise-related FNDC5/irisin in depression. Yaqi Liu, et al. Front Pharmacol. 2024;15(NA). PMC11524886, F3
Text mining of the figure suggests these Homo sapiens genes: FNDC5, UCP1, BDNF, TLR4, MYD88, UCP2

Caption: Schematic diagram of the potential mechanisms by which exercise-mediated release of irisin exerts antidepressant effects. Exercise induces FNDC5 expression in skeletal muscle. The FNDC5 protein is subsequently cleaved to irisin, which enters the brain by crossing the BBB. Irisin can increase BDNF production by activating cAMP/PKA/CREB, PGC-1/FNDC5 signaling. Irisin inhibits NF-κB phosphorylation through downregulation of TLR4/MyD88 pathway, induces the conversion of M1-type macrophages to M2-type macrophages, and activates the BDNF/ERK/CREB pathway, thereby reducing the production of pro-inflammatory cytokines. In addition, irisin reduces ROS production by activating the BDNF/UCP2 and AKT/ERK pathways and by inhibiting the ROS-NLPR3 inflammatory signaling pathway
